Data on one enzyme class from the literature (BRENDA) (part 10 of 10)
Reaction: cutin + H2O = 2 cutin monomers
Substrates and products in Coprinopsis cinerea C29-2: 4-nitrophenyl palmitate + H2O -> 4-nitrophenol + palmitate [Merz 2011]
Substrates and products in Trichoderma reesei QM6a: cutin + H2O -> cutin monomers (apple cutin) [Roussel 2014]
Substrates and products in Thermobifida alba AHK119: 4-nitrophenyl butanoate + H2O -> 4-nitrophenol + butanoate [Thumarat 2015]

Enzyme: EC 3.1.1.74: cutinase.
Protein in Coprinopsis cinerea C29-2: studied in [Merz 2011]
Protein in Trichoderma reesei QM6a: TRIREDRAFT_60489 (G0RH85) [Roussel 2014, Duan 2015]
Protein in Thermobifida alba AHK119: est1 (D4Q9N1) (isoform Est1) [Thumarat 2015]
Protein in Fusarium oxysporum MTCC 2480: studied in [Chaudhari 2015]
Protein in Verticillium dahliae Vd991: studied in [Gui 2018]

References:
[Merz 2011] Merz, J.; Zorn, H.; Burghoff, B.; Schembecker, G. Purification of a fungal cutinase by adsorptive bubble separation: A statistical approach (2011), Colloids Surf. A Physicochem. Eng. Asp., 382, 81-87.
[Roussel 2014] Roussel, A.; Amara, S.; Nyyssölä, A.; Mateos-Diaz, E.; Blangy, S.; Kontkanen, H.; Westerholm-Parvinen, A.; Carrière, F.; Cambillau, C. A cutinase from Trichoderma reesei with a lid-covered active site and kinetic properties of true lipases (2014), J. Mol. Biol., 426, 3757-3772 .
[Chaudhari 2015] Chaudhari, S.A.; Singhal, R.S. Cutin from watermelon peels A novel inducer for cutinase production and its physicochemical characterization (2015), Int. J. Biol. Macromol., 79, 398-404 .
[Thumarat 2015] Thumarat, U.; Kawabata, T.; Nakajima, M.; Nakajima, H.; Sugiyama, A.; Yazaki, K.; Tada, T.; Waku, T.; Tanaka, N.; Kawai, F. Comparison of genetic structures and biochemical properties of tandem cutinase-type polyesterases from Thermobifida alba AHK119 (2015), J. Biosci. Bioeng., 120, 491-497 .
[Duan 2015] Duan, M.L.; Liu, L.; Du, J.; Yao, X.J. pH effects on the structural dynamics of cutinase from Trichoderma reesei insights from molecular dynamics simulations (2015), Mol. Biosyst., 11, 3149-3155 .
[Gui 2018] Gui, Y.J.; Zhang, W.Q.; Zhang, D.D.; Zhou, L.; Short, D.P.G.; Wang, J.; Ma, X.F.; Li, T.G.; Kong, Z.Q.; Wang, B.L.; Wang, D.; Li, N.Y.; Subbarao, K.V.; Chen, J.Y.; Dai, X.F. A Verticillium dahliae extracellular cutinase modulates plant immune responses (2018), Mol. Plant Microbe Interact., 31, 260-273 .